Organism: Streptococcus pneumoniae serotype 2 (strain D39 / NCTC 7466)

Sub-pathway: AMP from IMP
Step 1 of 2: Adenylosuccinate synthetase, gene purA (SPD_0024), UniProt Q04N48, EC 6.3.4.4
  IMP + L-aspartate + GTP = N(6)-(1,2-dicarboxyethyl)-AMP + GDP + phosphate + 2 H(+) [RHEA:15753]
  Cofactors: Mg(2+)
  Location: Cytoplasm
  Evidence for the pathway: by sequence model

Pathway: AMP biosynthesis via de novo pathway (purine metabolism) in Streptococcus pneumoniae serotype 2 (strain D39 / NCTC 7466).
